Menaquinone biosynthesis in Bartonella quintana (strain Toulouse) (Rochalimaea quintana)

Class: Quinol/quinone metabolism

Sub-pathway: menaquinol from 1,4-dihydroxy-2-naphthoate
Step 2 of 2: Ubiquinone/menaquinone biosynthesis C-methyltransferase UbiE, gene ubiE (BQ00360), UniProt Q6G1I2, EC 2.1.1.163, 2.1.1.201
  a 2-demethylmenaquinol + S-adenosyl-L-methionine = a menaquinol + S-adenosyl-L-homocysteine + H(+) [RHEA:42640]
  a 2-methoxy-6-(all-trans-polyprenyl)benzene-1,4-diol + S-adenosyl-L-methionine = a 5-methoxy-2-methyl-3-(all-trans-polyprenyl)benzene-1,4-diol + S-adenosyl-L-homocysteine + H(+) [RHEA:28286]
  Evidence for the pathway: by sequence model
